Pathway figure: Evaluation of the Role of Secretory Sphingomyelinase and Bioactive Sphingolipids as Biomarkers in Hemophagocytic Lymphohistiocytosis
Paper: Evaluation of the Role of Secretory Sphingomyelinase and Bioactive Sphingolipids as Biomarkers in Hemophagocytic Lymphohistiocytosis. Russell W. Jenkins, et al. Am J Hematol. ;88(11):E265-E272. PMC4348111, F5

Caption: In HLH, dysregulation of the inflammatory response results in hypercytokinemia which in turn promotes upregulation of serum S-SMase. S-SMase is well positioned to act on serum SM (primarily bound to lipoproteins) driving production of select Cer species. Upon action of a downstream CDase, S-SMase-derived Cer can be deacylated to form Sph. Key changes in the serum SPL profile in patients with HLH, include elevations in total Cer and Sph, as well as decreased levels of S1P. C16-Cer levels exhibited the most significant increase in HLH. As described in Figure 7, the ratio of C16-Cer:Sph correlates very strongly with survival – HLH patients that died had higher serum levels of C16-Cer relative to Sph, whereas the ratio of C16-Cer:Sph was significantly lower HLH patients that survived.
